Protein-L-Aspartates (cpd27937) in ModelSEED biochemistry

formula C4H5NO3R2, charge 0; SMILES *[NH2+][C@@H](CC(=O)[O-])C(*)=O

Synonyms: Asp(-); Beta-phosphoglucomutase; L-aspartate residue; Ribosomal-protein-S12-Asp89; a [protein]-L-aspartate; a [ribosomal protein S12] L-aspartate89; a beta-phosphoglucomutase

MetaCyc Beta-phosphoglucomutase, Protein-L-Aspartates, Ribosomal-protein-S12-Asp89; ChEBI 29961

Formed in:
- H2O + CPD-8541 <=> H+ + N-Acetyl-beta-D-glucosaminylamine + Protein-L-Aspartates (rxn18162, EC 3.5.1.52)
- H2O + CPD-21398 <=> Phosphate + H+ + Protein-L-Aspartates (rxn40829, EC 3.6.1.-)
- beta-D-Glucose 1-phosphate + Phosphorylated-beta-phosphoglucomutase <=> H+ + beta-glucose-1,6-diphosphate + Protein-L-Aspartates (rxn42589)
- H2O + Man9GlcNAc2-proteins <=> Protein-L-Aspartates + alpha-D-Man-(1->2)-alpha-D-Man-(1->2)-alpha-D-Man-(1->3)-[alpha-D-Man-(1->2)-alpha-D-Man-(1->3)-[alpha-D-Man-(1->2)-alpha-D-Man-(1->6)]-alpha-D-Man-(1->6)]-beta-D-Man-(1->4)-beta-D-GlcNAc-(1->4)-alpha-D-glucosaminylamine (rxn47863)
Consumed in:
- O2 + 2-Oxoglutarate + Protein-L-Aspartates <=> CO2 + Succinate + Peptide-3-hydroxy-L-Aspartates (rxn20511, EC 1.14.11.16)
- H+ + beta-glucose-1,6-diphosphate + Protein-L-Aspartates <=> beta-D-Glucose 6-phosphate + Phosphorylated-beta-phosphoglucomutase (rxn41330)
- 2 S-Adenosyl-L-methionine + Donor-H2 + Protein-L-Aspartates + Sulfurated-Sulfur-Acceptors <=> S-Adenosyl-homocysteine + L-Methionine + 2 H+ + 5'-Deoxyadenosine + Acceptor + Unsulfurated-Sulfur-Acceptors + Ribosomal-protein-S12-3-methylthio-Asp89 (rxn43933, EC 2.8.4.4)
- 2 H+ + Protein-L-Aspartates + Protein-phospho-L-histidines <=> Protein-Histidines + CPD-21398 (rxn45499, EC 2.7.2.-)